Organism: Sus scrofa
Source: CORUM 5.0

Subunits:
1. BEST1
2. PPP2CA
3. PPP2R1A

Complex: Bestrophin-protein phosphatase 2A complex